MNXR180281: TR_met284_c_m

Reaction: Selenocystathionine (MNXM681357) [side 1] = Selenocystathionine (MNXM681357) [side 2]
Mass and charge balanced. Transport between compartments.
Compounds:
- Selenocystathionine (MNXM681357; seedM:cpd29949)

The same reaction in each source database:
- ModelSEED rxn33198 (TR_met284_c_m): Selenocystathionine [inside] = Selenocystathionine [outside]
- ModelSEED rxn33200 (TR_met284_c_p): Selenocystathionine [inside] = Selenocystathionine [outside]
